# CV4096 regulon

Organism: Chromobacterium violaceum ATCC 12472
Source: RegPrecise 3
Regulator type: Transcription factor
Size: 2 genes in 1 operons
Method: comparative genomics reconstruction; positions are relative to the first gene's start codon

Regulated operons:
- COG0607-PF00583. Site: AGTGGTTCCGT-(12)-AGTGGAGCTAT at -95 (score 9.9). Genes: COG0607 (CV4095): rhodanese-related sulfurtransferase; PF00583 (CV4094): GCN5-related N-acetyltransferase (GNAT) domain.

Regulator family: GntR/MocR
Regulator locus tag: CV4096
Regulog: CV4096 - Various betaproteobacteria
